Type: protein
Organism: Homo sapiens

Curated causal relations that act on it:
- BAG3 (BAG family molecular chaperone regulator 3) represses the expression of [this protein] by transcriptional regulation (indirect).
  Evidence (PMID 30910998; Homo sapiens): Ectopic BAG3 expression decreases the interaction between GLS and [this protein]. we demonstrated that BAG3 overexpression decreased [this protein] expression in HepG2 cells (Fig. 5d).

Regulated entity: SIRT5
Identifier: Q9NXA8
Protein name: NAD-dependent protein deacylase sirtuin-5, mitochondrial